stx16 (ZFIN:ZDB-GENE-060810-113)
Organism: Danio rerio
Type: Gene Ontology causal activity model

Annotated activities:
- stx16 acts causally upstream of or within pronephric duct morphogenesis [mutant phenotype: PMID 23626741]